Plk1: innate immunity interactions
Curated in InnateDB. Organism: Mus musculus.

- Complex of 45 interactors (physical association; Oasl1 dna, Irf7 dna, Fgl2 dna, Ccl5 dna, Edil3 dna, Hist1h2bb dna, Il10 dna, Rsad2 dna, Ccrn4l dna, Mx1 dna, Cd72 dna, Ifih1 dna, Cmpk2 dna, Zfp583 dna, Cbr2 dna, Oas3 dna, Mx2 dna, Gpr85 dna, Ifi27l2a dna, Bank1 dna, Olfr1230 dna, Oasl2 dna, Il27 dna, Stard6 dna, Ddx60 dna, Ddhd1 dna, Nusap1 dna, Nt5c3 dna, Rtp4 dna, Mrto4 dna, Cenpw dna, Htr2a dna, Siglec1 dna, Fbxo39 dna, Rad51 dna, Usp18 dna, Cdkn2c dna, Rdh14 dna, Plk1 dna, Ddx58 dna, Gm5129 dna, Dhx58 dna). chromatin immunoprecipitation assay, macrophage, bone marrow, PMID 22982991